(S)-beta-Bisabolene
KEGG compound C16775
Also called: beta-Bisabolene

## Properties
Formula: C15H24
Exact mass: 204.1878
Mol weight: 204.35

## Reactions
trans,trans-Farnesyl diphosphate <=> (S)-beta-Bisabolene + Diphosphate (R09623, EC 4.2.3.55)
(S)-beta-Bisabolene <=> (S)-beta-Macrocarpene (R09625, EC 5.5.1.17)

## Pathways
Sesquiterpenoid and triterpenoid biosynthesis (map00909)

## Classification
Lipids > PR  Prenol lipids > PR01 Isoprenoids > PR0103 C15 isoprenoids (sesquiterpenes) > PR010306 Bisabolane sesquiterpenoids
Phytochemical compounds > Terpenoids > Sesquiterpenoids (C15) > Bisabolanes
Secondary metabolites in pathway maps [br08011.html] > Biosynthetic pathways and modules of secondary metabolites

## Cross-references
CAS: 495-61-4
PubChem: 96023299
ChEBI: 49263
LIPIDMAPS: LMPR0103060013
KNApSAcK: C00007242
NIKKAJI: J12.574A
